Organism: Lactobacillus acidophilus (strain ATCC 700396 / NCK56 / N2 / NCFM)

Sub-pathway: glycine from L-serine
Step 1 of 1: Serine hydroxymethyltransferase, gene glyA (LBA0261), UniProt Q5FMC0, EC 2.1.2.1
  (6R)-5,10-methylene-5,6,7,8-tetrahydrofolate + glycine + H2O = (6S)-5,6,7,8-tetrahydrofolate + L-serine [RHEA:15481]
  Cofactors: pyridoxal 5'-phosphate
  Location: Cytoplasm
  Function: Catalyzes the reversible interconversion of serine and glycine with tetrahydrofolate (THF) serving as the one-carbon carrier. This reaction serves as the major source of one-carbon groups required for the biosynthesis of purines, thymidylate, methionine, and other important biomolecules. Also exhibits THF-independent aldolase activity toward beta-hydroxyamino acids, producing glycine and aldehydes, via a retro-aldol mechanism.
  Evidence for the pathway: by sequence model

Pathway: glycine biosynthesis (amino-acid biosynthesis) in Lactobacillus acidophilus (strain ATCC 700396 / NCK56 / N2 / NCFM).
